The Neuroligin (Nlg) Family (TC 8.A.117)

Transporter Classification Database family. Class 8: Accessory Factors Involved in Transport; subclass 8.A: Auxiliary transport proteins.

The Neuroligin (Nlg) Family

Activity-dependent proteolytic cleavage of neuroligins revealed a broader role for neuroligins than just synaptic 'glue'. The cleaved extracellular fragments of neuroligins may promote glioma formation. Cell signaling mediated by the cleavage products of neuroligins suggest novel and important roles for neuroligins in neuro-glial signaling. Neuroligin isoforms are dynamically regulated by posttranslational events including phosphorylation, glycosylation and activity-dependent cleavage (Jeong et al. 2017). It appears that neuroligins are homologous to many esterases, and therefore, they may have esterase activity.

Physical interactions in the synapse, mediated by synaptic adhesion molecules such as neiroligins, are essential for synaptogenesis. The regulation of adhesion molecules and their interactions with other synaptic proteins affect synapse formation and synaptic function. Bemben et al. 2015 reviewed the neuroligins, which bind to their presynaptic partner neurexin across the synaptic cleft. A structural overview of neuroligins, including their intermolecular interactions and molecular modifications that occur within a synapse as well as their physiological functions were presented by Bemben et al. 2015. neuroligins are constituents of GABAA receptor complexes (Tomita 2019).